Curated chemical-gene interactions, Comparative Toxicogenomics Database
Organism: Danio rerio

The compound results in increased expression of mRNA:
- cyp1a (PMID 22120849)

The compound results in increased expression of protein:
- cyp1a (PMID 29094189)

Interactions in context:
- [Benzophenanthridines analog co-treated with the compound co-treated with retene] results in decreased expression of AGXTA mRNA (PMID 22120849)
- [Benzophenanthridines analog co-treated with the compound co-treated with retene] results in decreased expression of AGXTB mRNA (PMID 22120849)
- [Benzophenanthridines analog co-treated with the compound co-treated with retene] results in increased expression of ALAS1 mRNA (PMID 22120849)
- [Benzophenanthridines analog co-treated with the compound co-treated with retene] results in decreased expression of BFB mRNA (PMID 22120849)
- [Benzophenanthridines analog co-treated with the compound co-treated with retene] results in increased expression of CCL1 mRNA (PMID 22120849)
- [Benzophenanthridines analog co-treated with the compound co-treated with retene] results in increased expression of CMBL mRNA (PMID 22120849)
- [Benzophenanthridines analog co-treated with the compound co-treated with retene] results in decreased expression of COMTD1 mRNA (PMID 22120849)
- [Benzophenanthridines analog co-treated with the compound co-treated with retene] results in increased expression of CYP1A mRNA (PMID 22120849)
- [Benzophenanthridines analog co-treated with the compound co-treated with retene] results in decreased expression of DESI1A mRNA (PMID 22120849)
- [Benzophenanthridines analog co-treated with the compound co-treated with retene] results in increased expression of DHRS13L1 mRNA (PMID 22120849)
- [Benzophenanthridines analog co-treated with the compound co-treated with retene] results in decreased expression of F7I mRNA (PMID 22120849)
- [Benzophenanthridines analog co-treated with the compound co-treated with retene] results in decreased expression of GC mRNA (PMID 22120849)
- [Benzophenanthridines analog co-treated with the compound co-treated with retene] results in increased expression of GSR mRNA (PMID 22120849)
- [Benzophenanthridines analog co-treated with the compound co-treated with retene] results in increased expression of GSTO1 mRNA (PMID 22120849)
- [Benzophenanthridines analog co-treated with the compound co-treated with retene] results in increased expression of GSTO2 mRNA (PMID 22120849)
- [Benzophenanthridines analog co-treated with the compound co-treated with retene] results in increased expression of GSTP1 mRNA (PMID 22120849)
- [Benzophenanthridines analog co-treated with the compound co-treated with retene] results in increased expression of HAMP mRNA (PMID 22120849)
- [Benzophenanthridines analog co-treated with the compound co-treated with retene] results in increased expression of KEAP1A mRNA (PMID 22120849)
- [Benzophenanthridines analog co-treated with the compound co-treated with retene] results in increased expression of OPN1MW2 mRNA (PMID 22120849)
- [Benzophenanthridines analog co-treated with the compound co-treated with retene] results in decreased expression of PCK2 mRNA (PMID 22120849)
- [Benzophenanthridines analog co-treated with the compound co-treated with retene] results in increased expression of PER2 mRNA (PMID 22120849)
- [Benzophenanthridines analog co-treated with the compound co-treated with retene] results in increased expression of PGD mRNA (PMID 22120849)
- [Benzophenanthridines analog co-treated with the compound co-treated with retene] results in increased expression of PLEKHF1 mRNA (PMID 22120849)
- [Benzophenanthridines analog co-treated with the compound co-treated with retene] results in increased expression of PRDX1 mRNA (PMID 22120849)
- [Benzophenanthridines analog co-treated with the compound co-treated with retene] results in increased expression of PSME1 mRNA (PMID 22120849)
- [Benzophenanthridines analog co-treated with the compound co-treated with retene] results in decreased expression of SELENOP2 mRNA (PMID 22120849)
- [Benzophenanthridines analog co-treated with the compound co-treated with retene] results in increased expression of SQSTM1 mRNA (PMID 22120849)
- [Benzophenanthridines analog co-treated with the compound co-treated with retene] results in increased expression of TAF11 mRNA (PMID 22120849)
- [Benzophenanthridines analog co-treated with the compound co-treated with retene] results in decreased expression of TTR mRNA (PMID 22120849)
- [Benzophenanthridines analog co-treated with the compound co-treated with retene] results in increased expression of TXN mRNA (PMID 22120849)

Effects on cell and tissue processes:
- [the compound affects larval behavior] which affects chemosensory behavior (PMID 29094189)
- the compound affects embryo development, in Embryo, Nonmammalian (PMID 29094189)
- the compound affects larval behavior (PMID 29094189)
- [the compound affects larval behavior] which affects optomotor response (PMID 29094189)
- the compound affects larval development, in Body Regions (PMID 29094189)
- the compound affects larval development, in Yolk Sac (PMID 29094189)
- [the compound affects larval development] which affects pectoral fin development, in Body Regions (PMID 29094189)

Compound: benzo(b)fluorene (MeSH C041512)
